2H-Benzo(a)quinolizin-2-ol, 2-Ethyl-1,3,4,6,7,11b-hexahydro-3-isobutyl-9,10-dimethoxy-
organism not stated, Comparative Toxicogenomics Database, MeSH D012369

2H-Benzo(a)quinolizin-2-ol, 2-Ethyl-1,3,4,6,7,11b-hexahydro-3-isobutyl-9,10-dimethoxy- results in decreased activity of protein:
- SLC18A2 (PMID 30923810)
